MNXR140373: reaction in the MetaNetX namespace

Reaction: isorhamnetin 3-O-(3"-O-4-coumaroyl)-glucoside + CoA = (E)-4-coumaroyl-CoA + isorhamnetin 3-O-beta-D-glucopyranoside
Mass and charge balanced.
Compounds:
- isorhamnetin 3-O-(3"-O-4-coumaroyl)-glucoside (MNXM114685; metacycM:CPD-14990), C31H28O14, charge 0, SMILES COC1=CC(C2=C(O[C@@H]3O[C@H](CO)[C@@H](O)[C@H](OC(=O)/C=C/C4=CC=C(O)C=C4)[C@H]3O)C(=O)C3=C(O)C=C(O)C=C3O2)=CC=C1O
- CoA (MNXM727276; chebi:57287), C21H32N7O16P3S, charge -4, SMILES CC(C)(COP(=O)([O-])OP(=O)([O-])OC[C@H]1O[C@@H](N2C=NC3=C2N=CN=C3N)[C@H](O)[C@@H]1OP(=O)([O-])[O-])[C@@H](O)C(=O)NCCC(=O)NCCS
- (E)-4-coumaroyl-CoA (MNXM1363816; chebi:85008), C30H38N7O18P3S, charge -4, SMILES CC(C)(COP(=O)([O-])OP(=O)([O-])OC[C@H]1O[C@@H](N2C=NC3=C2N=CN=C3N)[C@H](O)[C@@H]1OP(=O)([O-])[O-])[C@@H](O)C(=O)NCCC(=O)NCCSC(=O)/C=C/C1=CC=C(O)C=C1
- isorhamnetin 3-O-beta-D-glucopyranoside (MNXM527533; chebi:75750), C22H22O12, charge 0, SMILES COC1=C(O)C=CC(C2=C(O[C@@H]3O[C@H](CO)[C@@H](O)[C@H](O)[C@H]3O)C(=O)C3=C(C=C(O)C=C3O)O2)=C1
EC numbers: 2.3.1

The same reaction in each source database:
- MetaCyc RXN-13978: isorhamnetin 3-O-glucoside + (E)-4-coumaroyl-CoA => CPD-14990 + coenzyme A
- ModelSEED rxn45289: 4-Coumaroyl-CoA + isorhamnetin 3-O-glucoside = CoA + cpd34491
